# ALK (ALK receptor tyrosine kinase)

Organism: Homo sapiens
Source: Phospho.ELM

Substrates and sites (3):
- ALK (ALK receptor tyrosine kinase): Y1282 GMARDIYRASYYRKGGCAMLP; Y1283 MARDIYRASYYRKGGCAMLPV; PMID 9174053, 9819383, 11110708
- STAT3 (signal transducer and activator of transcription 3): Y705 PEADPGSAAPYLKTKFICVTP; PMID 11850821
- ZC3HC1 (zinc finger C3HC-type containing 1): Y105 FELSPLVCAKYGWVTVECDML; Y137 SLQPAFDFDRYKQRCAELKKA; PMID 12748172
